YTHDF1 (YTH domain family, member 1)
Signalling relations curated in SPIKE. Organism: Homo sapiens.

Interacts with: GSTK1 (Y2H) [PMID 17145710, 17353931]